High mobility group protein B1 (gene HMGB1, UniProt P09429, HMDBP13794); also called High mobility group protein 1, HMG-1

Organism: Homo sapiens
Specific function: Multifunctional redox sensitive protein with various roles in different cellular compartments. In the nucleus is one of the major chromatin-associated non-histone proteins and acts as a DNA chaperone involved in replication, transcription, chromatin remodeling, V(D)J recombination, DNA repair and genome stability (Ref.71). Proposed to be an universal biosensor for nucleic acids. Promotes host inflammatory response to sterile and infectious signals and is involved in the coordination and integration of innate and adaptive immune responses. In the cytoplasm functions as sensor and/or chaperone for immunogenic nucleic acids implicating the activation of TLR9-mediated immune responses, and mediates autophagy. Acts as danger associated molecular pattern (DAMP) molecule that amplifies immune responses during tissue injury (PubMed:27362237). Released to the extracellular environment can bind DNA, nucleosomes, IL-1 beta, CXCL12, AGER isoform 2/sRAGE, lipopolysaccharide (LPS) and lipoteichoic acid (LTA), and activates cells through engagement of multiple surface receptors. In the extracellular compartment fully reduced HMGB1 (released by necrosis) acts as a chemokine, disulfide HMGB1 (actively secreted) as a cytokine, and sulfonyl HMGB1 (released from apoptotic cells) promotes immunological tolerance (PubMed:23519706, PubMed:23446148, PubMed:23994764, PubMed:25048472). Has proangiogdenic activity (By similarity). May be involved in platelet activation (By similarity). Binds to phosphatidylserine and phosphatidylethanolamide (By similarity). Bound to RAGE mediates signaling for neuronal outgrowth (By similarity). May play a role in accumulation of expanded polyglutamine (polyQ) proteins such as huntingtin (HTT) or TBP (PubMed:23303669, PubMed:25549101).Nuclear functions are attributed to fully reduced HGMB1. Associates with chromatin and binds DNA with a preference to non-canonical DNA structures such as single-stranded DNA, DNA-containing cruciforms or bent structures, supercoiled DNA and ZDNA. Can bent DNA and enhance DNA flexibility by looping thus providing a mechanism to promote activities on various gene promoters by enhancing transcription factor binding and/or bringing distant regulatory sequences into close proximity (PubMed:20123072). May have an enhancing role in nucleotide excision repair (NER) (By similarity). However, effects in NER using in vitro systems have been reported conflictingly (PubMed:19446504, PubMed:19360789). May be involved in mismatch repair (MMR) and base excision repair (BER) pathways (PubMed:15014079, PubMed:16143102, PubMed:17803946). May be involved in double strand break repair such as non-homologous end joining (NHEJ) (By similarity). Involved in V(D)J recombination by acting as a cofactor of the RAG complex: acts by stimulating cleavage and RAG protein binding at the 23 bp spacer of conserved recombination signal sequences (RSS) (By similarity). In vitro can displace histone H1 from highly bent DNA (By similarity). Can restructure the canonical nucleosome leading to relaxation of structural constraints for transcription factor-binding (By similarity). Enhances binding of sterol regulatory element-binding proteins (SREBPs) such as SREBF1 to their cognate DNA sequences and increases their transcriptional activities (By similarity). Facilitates binding of TP53 to DNA (PubMed:23063560). Proposed to be involved in mitochondrial quality control and autophagy in a transcription-dependent fashion implicating HSPB1; however, this function has been questioned (By similarity). Can modulate the activity of the telomerase complex and may be involved in telomere maintenance (By similarity).In the cytoplasm proposed to dissociate the BECN1:BCL2 complex via competitive interaction with BECN1 leading to autophagy activation (PubMed:20819940). Involved in oxidative stress-mediated autophagy (PubMed:21395369). Can protect BECN1 and ATG5 from calpain-mediated cleavage and thus proposed to control their proautophagic and proapoptotic functions and to regulate the extent and severity of inflammation-associated cellular injury (By similarity). In myeloid cells has a protective role against endotoxemia and bacterial infection by promoting autophagy (By similarity). Involved in endosomal translocation and activation of TLR9 in response to CpG-DNA in macrophages (By similarity).In the extracellular compartment (following either active secretion or passive release) involved in regulation of the inflammatory response. Fully reduced HGMB1 (which subsequently gets oxidized after release) in association with CXCL12 mediates the recruitment of inflammatory cells during the initial phase of tissue injury; the CXCL12:HMGB1 complex triggers CXCR4 homodimerization (PubMed:22370717). Induces the migration of monocyte-derived immature dendritic cells and seems to regulate adhesive and migratory functions of neutrophils implicating AGER/RAGE and ITGAM (By similarity). Can bind to various types of DNA and RNA including microbial unmethylated CpG-DNA to enhance the innate immune response to nucleic acids. Proposed to act in promiscuous DNA/RNA sensing which cooperates with subsequent discriminative sensing by specific pattern recognition receptors (By similarity). Promotes extracellular DNA-induced AIM2 inflammasome activation implicating AGER/RAGE (PubMed:24971542). Disulfide HMGB1 binds to transmembrane receptors, such as AGER/RAGE, TLR2, TLR4 and probably TREM1, thus activating their signal transduction pathways. Mediates the release of cytokines/chemokines such as TNF, IL-1, IL-6, IL-8, CCL2, CCL3, CCL4 and CXCL10 (PubMed:12765338, PubMed:18354232, PubMed:19264983, PubMed:20547845, PubMed:24474694). Promotes secretion of interferon-gamma by macrophage-stimulated natural killer (NK) cells in concert with other cytokines like IL-2 or IL-12 (PubMed:15607795). TLR4 is proposed to be the primary receptor promoting macrophage activation and signaling through TLR4 seems to implicate LY96/MD-2 (PubMed:20547845). In bacterial LPS- or LTA-mediated inflammatory responses binds to the endotoxins and transfers them to CD14 for signaling to the respective TLR4:LY96 and TLR2 complexes (PubMed:18354232, PubMed:21660935, PubMed:25660311). Contributes to tumor proliferation by association with ACER/RAGE (By similarity). Can bind to IL1-beta and signals through the IL1R1:IL1RAP receptor complex (PubMed:18250463). Binding to class A CpG activates cytokine production in plasmacytoid dendritic cells implicating TLR9, MYD88 and AGER/RAGE and can activate autoreactive B cells. Via HMGB1-containing chromatin immune complexes may also promote B cell responses to endogenous TLR9 ligands through a B-cell receptor (BCR)-dependent and ACER/RAGE-independent mechanism (By similarity). Inhibits phagocytosis of apoptotic cells by macrophages; the function is dependent on poly-ADP-ribosylation and involves binding to phosphatidylserine on the cell surface of apoptotic cells (By similarity). In adaptive immunity may be involved in enhancing immunity through activation of effector T cells and suppression of regulatory T (TReg) cells (PubMed:15944249, PubMed:22473704). In contrast, without implicating effector or regulatory T-cells, required for tumor infiltration and activation of T-cells expressing the lymphotoxin LTA:LTB heterotrimer thus promoting tumor malignant progression (By similarity). Also reported to limit proliferation of T-cells (By similarity). Released HMGB1:nucleosome complexes formed during apoptosis can signal through TLR2 to induce cytokine production (PubMed:19064698). Involved in induction of immunological tolerance by apoptotic cells; its pro-inflammatory activities when released by apoptotic cells are neutralized by reactive oxygen species (ROS)-dependent oxidation specifically on Cys-106 (PubMed:18631454). During macrophage activation by activated lymphocyte-derived self apoptotic DNA (ALD-DNA) promotes recruitment of ALD-DNA to endosomes (By similarity).(Microbial infection) Critical for entry of human coronaviruses SARS-CoV and SARS-CoV-2, as well as human coronavirus NL63/HCoV-NL63. Regulates the expression of the pro-viral genes ACE2 and CTSL through chromatin modulation.
Domains: HMG_box (PF00505), HMG_box_2 (PF09011)

Associated metabolites
Lipopolysaccharide; Lipoteichoic acid

Pathways
Autophagy - animal (map04140); Base excision repair (map03410); Necroptosis (map04217); Neutrophil extracellular trap formation (map04613)

Gene Ontology
Biological process: response to glucocorticoid stimulus; innate immune response; viral reproduction; positive regulation of apoptotic process; inflammatory response; cellular response to lipopolysaccharide; lung development; neuron projection development; negative regulation of transcription from RNA polymerase II promoter; base-excision repair; autophagy; DNA recombination; elevation of cytosolic calcium ion concentration; positive regulation of ERK1 and ERK2 cascade; regulation of transcription from RNA polymerase II promoter; positive regulation of transcription from RNA polymerase II promoter; positive regulation of cysteine-type endopeptidase activity involved in apoptotic process; positive regulation of interferon-beta production; positive regulation of interferon-alpha production; double-strand break repair via nonhomologous end joining; positive regulation of JNK cascade; positive regulation of DNA binding; DNA topological change; positive regulation of activated T cell proliferation; endothelial cell proliferation; positive regulation of interleukin-12 production; chromatin silencing; positive regulation of monocyte chemotaxis; negative regulation of interferon-gamma production; positive regulation of blood vessel endothelial cell migration; apoptotic DNA fragmentation; apoptotic cell clearance; inflammatory response to antigenic stimulus; positive regulation of tumor necrosis factor production; toll-like receptor signaling pathway; positive regulation of interleukin-1 beta production; positive regulation of interleukin-6 production; positive regulation of NIK/NF-kappaB signaling; T-helper 1 cell differentiation; neutrophil degranulation; positive regulation of interleukin-10 production; positive regulation of interleukin-8 production; positive regulation of toll-like receptor 2 signaling pathway; positive regulation of vascular endothelial cell proliferation; positive regulation of monocyte chemotactic protein-1 production; positive regulation of wound healing; activation of innate immune response; positive regulation of MAPK cascade; cellular response to interleukin-7; positive regulation of sprouting angiogenesis; eye development; positive regulation of toll-like receptor 4 signaling pathway; dendritic cell chemotaxis; DNA geometric change; myeloid dendritic cell activation; negative regulation of apoptotic cell clearance; negative regulation of blood vessel endothelial cell migration; negative regulation of CD4-positive, alpha-beta T cell differentiation; negative regulation of RNA polymerase II transcription preinitiation complex assembly; neutrophil clearance; plasmacytoid dendritic cell activation; positive regulation of autophagy; positive regulation of chemokine (C-X-C motif) ligand 2 production; positive regulation of dendritic cell differentiation; positive regulation of DNA ligation; positive regulation of interleukin-1 production; positive regulation of mismatch repair; positive regulation of toll-like receptor 9 signaling pathway; regulation of restriction endodeoxyribonuclease activity; regulation of T cell mediated immune response to tumor cell; regulation of tolerance induction; T-helper 1 cell activation; V(D)J recombination; chromatin assembly; endothelial cell chemotaxis; macrophage activation involved in immune response; positive regulation of glycogen catabolic process; positive regulation of myeloid cell differentiation; regulation of nucleotide-excision repair
Cellular component: nucleus; extracellular space; cell surface; extracellular region; nucleoplasm; endoplasmic reticulum-Golgi intermediate compartment; neuron projection; early endosome; transcriptional repressor complex; condensed chromosome; secretory granule lumen; alphav-beta3 integrin-HMGB1 complex; ficolin-1-rich granule lumen
Molecular function: RNA binding; chemoattractant activity; transcription coactivator activity; lyase activity; bubble DNA binding; single-stranded DNA binding; double-stranded RNA binding; transcription factor binding; double-stranded DNA binding; single-stranded RNA binding; damaged DNA binding; protein kinase activator activity; cytokine activity; integrin binding; lipopolysaccharide binding; transcription regulatory region sequence-specific DNA binding; phosphatidylserine binding; C-X-C chemokine binding; DNA binding, bending; DNA polymerase binding; four-way junction DNA binding; RAGE receptor binding; repressing transcription factor binding; supercoiled DNA binding; calcium-dependent protein kinase regulator activity

References
PMID 14702039, PMID 15489334, PMID 19608861, PMID 18669648, PMID 17974005, PMID 15057823, PMID 9150946, PMID 20068231, PMID 23186163, PMID 21269460, PMID 24275569, PMID 25944712, PMID 21406692, PMID 14532127, PMID 23446148, PMID 23994764, PMID 25048472, PMID 2922262, PMID 8661151, PMID 9036861, PMID 17610420, PMID 11154118, PMID 12231511, PMID 12765338, PMID 15014079, PMID 14695889, PMID 16143102, PMID 15841214, PMID 15944249, PMID 15607795, PMID 16962095, PMID 17114460, PMID 18631454, PMID 19064698, PMID 18250463, PMID 18354232, PMID 18160415, PMID 19811284, PMID 19446504, PMID 19360789, PMID 19264983, PMID 20123072, PMID 20819940, PMID 20547845, PMID 21395369, PMID 21660935, PMID 22473704, PMID 22370717, PMID 22801494, PMID 23040637, PMID 23519706, PMID 23303669, PMID 24971542, PMID 24474694, PMID 24531895, PMID 24220159, PMID 25549101, PMID 26078984, PMID 25660311, PMID 27362237, PMID 28190768, PMID 29618516, PMID 23063560, PMID 24427810